EC 5.3.2.7: ascopyrone tautomerase (BRENDA)
Reaction: 1,5-anhydro-4-deoxy-D-glycero-hex-3-en-2-ulose = 1,5-anhydro-4-deoxy-D-glycero-hex-1-en-3-ulose
Class: Isomerases > Intramolecular oxidoreductases > Interconverting keto- and enol-groups
Synonyms: 1,5-anhydro-D-glycero-hex-3-en-2-ulose tautomerase, APM tautomerase, APTM, APTM1, APTM2, ascopyrone intramolecular oxidoreductase, ascopyrone isomerase, ascopyrone P tautomerase, ascopyrone tautomerase, AUDH
MetaCyc pathways: glycogen degradation III (via anhydrofructose)

Yu, S.; Refdahl, C.; Lundt, I. Enzymatic description of the anhydrofructose pathway of glycogen degradation; I. Identification and purification of anhydrofructose dehydratase, ascopyrone tautomerase and alpha-1,4-glucan lyase in the fungus Anthracobia melaloma (2004), Biochim. Biophys. Acta, 1672, 120-129.
Organisms: Anthracobia melaloma
Natural substrates and products: 1,5-anhydro-4-deoxy-D-glycero-hex-3-en-2-ulose => 1,5-anhydro-4-deoxy-D-glycero-hex-1-en-3-ulose (i.e. ascopyrone M. This enzyme catalyses one of the steps in the anhydrofructose pathway, which leads to the degradation of glycogen and starch via 1,5-anhydro-D-fructose; product: i.e. ascopyrone P)
Substrates and products: 1,5-anhydro-4-deoxy-D-glycero-hex-3-en-2-ulose => 1,5-anhydro-4-deoxy-D-glycero-hex-1-en-3-ulose (i.e. ascopyrone M; product: i.e. ascopyrone P)
Specific activity: 3873 µmol/min/mg
Subunits: dimer (2 * 60000, SDS-PAGE)
Molecular weight: 60000 Da (2 * 60000, SDS-PAGE); 140000 Da (gel filtration)
Names used: 1,5-anhydro-D-glycero-hex-3-en-2-ulose tautomerase; APM tautomerase; APTM; ascopyrone intramolecular oxidoreductase; ascopyrone isomerase; ascopyrone P tautomerase; ascopyrone tautomerase

Yu, S.; Fiskesund, R. The anhydrofructose pathway and its possible role in stress response and signaling (2006), Biochim. Biophys. Acta, 1760, 1314-1322.
Organisms: Anthracobia melaloma
Natural substrates and products: 1,5-anhydro-4-deoxy-D-glycero-hex-3-en-2-ulose => 1,5-anhydro-4-deoxy-D-glycero-hex-1-en-3-ulose (i.e. ascopyrone M. This enzyme catalyses one of the steps in the anhydrofructose pathway, which leads to the degradation of glycogen and starch via 1,5-anhydro-D-fructose. The other enzymes involved in this pathway are EC 4.2.1.110 (aldos-2-ulose dehydratase), EC 4.2.1.111 (1,5-anhydro-D-fructose dehydratase) and EC 4.2.2.13 (exo-(1,4)-alpha-D-glucan lyase); product: i.e. ascopyrone P. Ascopyrone P is an anti-oxidant)
Substrates and products: 1,5-anhydro-4-deoxy-D-glycero-hex-3-en-2-ulose => 1,5-anhydro-4-deoxy-D-glycero-hex-1-en-3-ulose (i.e. ascopyrone M; product: i.e. ascopyrone P)
Subunits: dimer (2 * 60000)
Molecular weight: 60000 Da (2 * 60000)
pH optimum: 5.5 (optimal range: 5.0-6.0)
Names used: APTM1; APTM2

Claesson, M.; Lindqvist, Y.; Madrid, S.; Sandalova, T.; Fiskesund, R.; Yu, S.; Schneider, G. Crystal structure of bifunctional aldos-2-ulose dehydratase/isomerase from Phanerochaete chrysosporium with the reaction intermediate ascopyrone M (2012), J. Mol. Biol., 417, 279-293.
Organisms: Phanerodontia chrysosporium
Protein: P84193 (cf. EC 4.2.1.110)
Natural substrates and products: ascopyrone M -> microthecin
Metals and ions: Zn2+ (contains zinc)
Subunits: homodimer (2 * 98700, SDS-PAGE); homodimer (2 * 98746, calculated from amino acid sequence)
Molecular weight: 98700 Da (2 * 98700, SDS-PAGE); 98746 Da (2 * 98746, calculated from amino acid sequence)
pH optimum: 7.5 (for microthecin formation)
pI: 5.2-5.3 (isoelectric focusing); 5.5 (calculated from amino acid sequence)
Crystal structure: hanging drop vapor diffusion method, using 0.1 M 4-morpholineethanesulfonic acid (pH 6.0), 0.2 M MgCl2 and 16% (w/v) polyethylene glycol 6000
Cloning: expressed in Hansenula polymorpha
Names used: AUDH (bifunctional enzyme with EC 4.2.1.110 D-arabino-hex-2-ulose dehydratase and ascopyrone M isomerase activities)